Plcg1, phospholipase C, gamma 1 (Rattus norvegicus)

Lipid-related gene in the LIPID MAPS Proteome Database (LMP012556). Gene ID 25738. UniProt P10686.

Synonyms: PPLCA;
Alternate names: 1-phosphatidylinositol 4,5-bisphosphate phosphodiesterase gamma-1; PLC-II; PLC-148; PLC-gamma-1; phospholipase C-gamma-1; phosphoinositide phospholipase C; phosphoinositide phospholipase C-gamma-1; 1-phosphatidylinositol-4,5-bisphosphate phosphodiesterase gamma-1;
Map Location: 3q42
EC Number: 3.1.4.11
Summary: mediates intracellular agonist-induced Ca2+ entry (ACE); serves as a guanine nucleotide exchange factor for the nuclear GTPase PIKE [RGD, Feb 2006]
Catalytic Activity: 1-phosphatidyl-1D-myo-inositol 4,5- bisphosphate + H(2)O = 1D-myo-inositol 1,4,5-trisphosphate + diacylglycerol.
Cofactor: Name=Ca(2+); Xref=ChEBI:CHEBI:29108;
Enzyme Regulation: Activated by phosphorylation on tyrosine residues
Function: Mediates the production of the second messenger molecules diacylglycerol (DAG) and inositol 1,4,5-trisphosphate (IP3). Plays an important role in the regulation of intracellular signaling cascades. Becomes activated in response to ligand- mediated activation of receptor-type tyrosine kinases, such as PDGFRA, PDGFRB, FGFR1, FGFR2, FGFR3 and FGFR4. Plays a role in actin reorganization and cell migration (By similarity)
Ptm: May be dephosphorylated by PTPRJ (By similarity). Tyrosine phosphorylated by activated FGFR1, FGFR2, FGFR3 and FGFR4. The receptor-mediated activation of PLCG1 involves its phosphorylation by tyrosine kinases in response to ligation of a variety of growth factor receptors and immune system receptors. For instance, SYK phosphorylates and activates PLCG1 in response to ligation of the B-cell receptor. Tyrosine phosphorylated in response to signaling via activated FLT1, FLT3, KIT and PDGFRB. Phosphorylated by ITK and TXK on Tyr-783 upon TCR activation in T-cells (By similarity)
Ptm: Ubiquitinated by CBLB in activated T-cells
Similarity: Contains 1 C2 domain. {ECO:0000255 PROSITE- ProRule:PRU00041}.
Similarity: Contains 1 EF-hand domain. {ECO:0000255 PROSITE- ProRule:PRU00448}.
Similarity: Contains 1 PI-PLC X-box domain. {ECO:0000255 PROSITE- ProRule:PRU00270}.
Similarity: Contains 1 PI-PLC Y-box domain. {ECO:0000255 PROSITE- ProRule:PRU00271}.
Similarity: Contains 1 SH3 domain. {ECO:0000255 PROSITE- ProRule:PRU00192}.
Similarity: Contains 2 PH domains. {ECO:0000255 PROSITE- ProRule:PRU00145}.
Similarity: Contains 2 SH2 domains. {ECO:0000255 PROSITE- ProRule:PRU00191}.
Subcellular Location: Cell projection, lamellipodium {ECO:0000250}. Cell projection, ruffle . Note=Rapidly redistributed to ruffles and lamellipodia structures in response to epidermal growth factor (EGF) treatment
Subunit: Interacts (via SH2 domain) with FGFR1, FGFR2, FGFR3 and FGFR4 (phosphorylated). Interacts (via SH3 domain) with AGAP2. Interacts with LAT (phosphorylated) upon TCR activation. Interacts (via SH3 domain) with the Pro-rich domain of TNK1. Associates with BLNK, VAV1, GRB2 and NCK1 in a B-cell antigen receptor-dependent fashion. Interacts with CBLB in activated T-cells; which inhibits phosphorylation. Interacts with SHB. Interacts (via SH3 domain) with the Arg/Gly-rich-flanked Pro-rich domains of KHDRBS1/SAM68. This interaction is selectively regulated by arginine methylation of KHDRBS1/SAM68. Interacts with INPP5D/SHIP1, THEMIS and CLNK (By similarity). Interacts with RALGPS1. Interacts (via the SH2 domains) with VIL1 (phosphorylated at C-terminus tyrosine phosphorylation sites). Interacts (via SH2 domain) with RET (By similarity). Interacts with FLT1 (tyrosine-phosphorylated). Interacts with AXL, FLT4 and KIT. Interacts (via SH2 domain) with PDGFRA and PDGFRB (tyrosine phosphorylated) (By similarity). Interacts with PIP5K1C (By similarity). Interacts with NTRK1 and NTRK2 (phosphorylated upon ligand-binding) (By similarity). Interacts with SYK; activates PLCG1 (By similarity). Interacts with TESPA1 (By similarity). Interacts with GRB2, LAT and THEMIS upon TCR activation in thymocytes (By similarity)
KEGG pathways: Calcium signaling pathway; Epstein-Barr virus infection; ErbB signaling pathway; Fc epsilon RI signaling pathway; Fc gamma R-mediated phagocytosis; Glioma; HIF-1 signaling pathway; Inflammatory mediator regulation of TRP channels; Inositol phosphate metabolism; Inositol phosphate metabolism, PI=> PIP2 => Ins(1,4,5)P3 => Ins(1,3,4,5)P4; Leukocyte transendothelial migration; Metabolic pathways; MicroRNAs in cancer; Natural killer cell mediated cytotoxicity; Neurotrophin signaling pathway; NF-kappa B signaling pathway; Non-small cell lung cancer; Pathways in cancer; Phosphatidylinositol signaling system; Proteoglycans in cancer; Rap1 signaling pathway; Ras signaling pathway; T cell receptor signaling pathway; Thyroid hormone signaling pathway; VEGF signaling pathway
GO function: calcium ion binding (IEA); insulin receptor binding (IDA); phosphatidylinositol phospholipase C activity (IEA); phosphoprotein binding (IPI); signal transducer activity (IEA)
GO process: calcium ion transport (IMP); cellular response to epidermal growth factor stimulus (ISS); inositol trisphosphate biosynthetic process (IMP); intracellular signal transduction (IEA); phospholipid catabolic process (IEA); positive regulation of epithelial cell migration (IMP); protein secretion (IMP); regulation of store-operated calcium channel activity (IMP); response to gravity (IEP); response to hydrogen peroxide (IEP); response to morphine (IEP); response to organonitrogen compound (IEP); signal transduction (TAS)
GO component: COP9 signalosome (ISS); cytoplasm (TAS); lamellipodium (ISS); plasma membrane (TAS); ruffle (ISS)
Domains: 1-phosphatidylinositol 4,5-bisphosphate phosphodiesterase gamma-1; C2 domain; EF-Hand 1, calcium-binding site; EF-hand domain; EF-hand domain pair; PLC-like phosphodiesterase, TIM beta/alpha-barrel domain; Phosphatidylinositol-4, 5-bisphosphate phosphodiesterase gamma; Phosphoinositide phospholipase C family; Phospholipase C, phosphatidylinositol-specific , X domain; Phospholipase C, phosphatidylinositol-specific, Y domain; Phospholipase C, phosphoinositol-specific, EF-hand-like; Pleckstrin homology domain; Pleckstrin homology-like domain; SH2 domain; SH3_domain